MNXR199285: reaction in the MetaNetX namespace

Reaction: CMP (MNXM1103302) + 1-Phosphatidyl-1D-myo-inositol 3-phosphate (MNXM1105904) + 3 H(+) (MNXM1) = CDP-diacylglycerol (MNXM1104246) + 1D-myo-inositol 3-phosphate (MNXM1364686)
Mass and charge balanced.
EC numbers: 2.7.8.-

The same reaction in each source database:
- KEGG R13328: 1D-myo-Inositol 3-phosphate + CDP-diacylglycerol <=> 1-Phosphatidyl-1D-myo-inositol 3-phosphate + CMP
